5-methoxy-6-methylbenzimidazole (cpd32162) in ModelSEED biochemistry

formula C9H10N2O, charge 0, mass 162.191; SMILES COc1cc2[nH]cnc2cc1C; InChIKey NTRDUQMAJNJZAW-UHFFFAOYSA-N

MetaCyc CPD-18495

Formed in:
- S-Adenosyl-L-methionine + 5-methoxy-benzimidazole => S-Adenosyl-homocysteine + H+ + 5-methoxy-6-methylbenzimidazole (rxn42788, EC 2.1.1.M10)
- Dimethylbenzimidazole => 5-methoxy-6-methylbenzimidazole (rxn45158)
Consumed in:
- Nicotinate ribonucleotide + 5-methoxy-6-methylbenzimidazole <=> H+ + Niacin + 5-methoxy-6-methylbenzimidazole ribotide phosphate (rxn42384)